EC 2.7.7.85: diadenylate cyclase (BRENDA) (part 2 of 2)

Commichau, F.M.; Heidemann, J.L.; Ficner, R.; Stuelke, J. Making and breaking of an essential poison the cyclases and phosphodiesterases that produce and degrade the essential second messenger cyclic di-AMP in bacteria (2019), J. Bacteriol., 201, e00462-18 .
Organisms: Bacillus subtilis, Bacillus subtilis 168, Listeria monocytogenes EGD, Listeria monocytogenes EGD ATCC BAA-679, Listeria monocytogenes EGD EGD-e, Mycoplasma pneumoniae, Mycoplasma pneumoniae ATCC 29342, Mycoplasma pneumoniae M129, Staphylococcus aureus, Streptococcus pneumoniae
Protein: A0A6M3Z9Z6, cdaS (O31854), disA (P37573) [Bacillus subtilis, Bacillus subtilis 168]; dacA (Q8Y5E4) [Listeria monocytogenes EGD, Listeria monocytogenes EGD ATCC BAA-679, Listeria monocytogenes EGD EGD-e]; dacB (P75528) [Mycoplasma pneumoniae, Mycoplasma pneumoniae ATCC 29342, Mycoplasma pneumoniae M129]; cdaA (Q9RL70) [Staphylococcus aureus]; A0A0B7L730 [Streptococcus pneumoniae]
Natural substrates and products: 2 ATP -> 2 diphosphate + cyclic di-3',5'-adenylate [Bacillus subtilis, Streptococcus pneumoniae, Listeria monocytogenes EGD, Staphylococcus aureus, Mycoplasma pneumoniae, Listeria monocytogenes EGD EGD-e, Bacillus subtilis 168, Mycoplasma pneumoniae M129, Listeria monocytogenes EGD ATCC BAA-679, Mycoplasma pneumoniae ATCC 29342]
Metals and ions: Mg2+ (required) [Bacillus subtilis, Streptococcus pneumoniae, Listeria monocytogenes EGD, Staphylococcus aureus, Mycoplasma pneumoniae]
Function: evolution (most bacteria possess only one diadenylate cyclase, either CdaA or DisA. In contrast, the spore-forming Gram-positive model organism Bacillus subtilis has the three enzymes, DisA, CdaA, and CdaS. The presence of three diadenylate cyclases is limited to members of the spore-forming genus Bacillus) [Bacillus subtilis]; malfunction (none of the corresponding genes is essential, but a strain lacking both DisA and CdaA is not viable under standard laboratory conditions) [Bacillus subtilis]; metabolism (CdaS is unable to replace the other enzymes since it is expressed only late during sporulation in the forespore but not in growing cells) [Bacillus subtilis]; the DAC domain is essential for activity [Bacillus subtilis, Streptococcus pneumoniae, Listeria monocytogenes EGD, Staphylococcus aureus, Mycoplasma pneumoniae]; physiological function (in the diadenylate cyclases, one type of catalytic domain, the diadenylate cyclase (DAC) domain, is coupled to various other domains that control the localization, the protein-protein interactions, and the regulation of the enzymes) [Streptococcus pneumoniae, Listeria monocytogenes EGD, Staphylococcus aureus, Mycoplasma pneumoniae]; physiological function (in the diadenylate cyclases, one type of catalytic domain, the diadenylate cyclase (DAC) domain, is coupled to various other domains that control the localization, the protein-protein interactions, and the regulation of the enzymes. None of the corresponding genes is essential) [Bacillus subtilis]; physiological function (in the diadenylate cyclases, one type of catalytic domain, the diadenylate cyclase (DAC) domain, is coupled to various other domains that control the localization, the protein-protein interactions, and the regulation of the enzymes. None of the corresponding genes is essential. CdaS is unable to replace the other enzymes since it is expressed only late during sporulation in the forespore but not in growing cells) [Bacillus subtilis]
Names used: CdaA [Listeria monocytogenes EGD, Bacillus subtilis, Staphylococcus aureus]; CdaS [Bacillus subtilis]; Cyclic di-AMP synthase [Bacillus subtilis]; Dac [Streptococcus pneumoniae, Listeria monocytogenes EGD, Bacillus subtilis, Staphylococcus aureus, Mycoplasma pneumoniae]; dacA [Streptococcus pneumoniae, Listeria monocytogenes EGD, Bacillus subtilis, Staphylococcus aureus]; DacB [Mycoplasma pneumoniae]; disA [Bacillus subtilis]; DNA integrity scanning protein DisA [Bacillus subtilis]; ybbP [Streptococcus pneumoniae]

Zarrella, T.M.; Yang, J.; Metzger, D.W.; Bai, G. Bacterial second messenger cyclic di-AMP modulates the competence state in Streptococcus pneumoniae (2020), J. Bacteriol., 202, e00691-19 .
Organisms: Streptococcus pneumoniae serotype 2 D39, Streptococcus pneumoniae serotype 2 D39 NCTC 7466
Protein: A0A0H2ZPG9 [Streptococcus pneumoniae serotype 2 D39, Streptococcus pneumoniae serotype 2 D39 NCTC 7466]
Natural substrates and products: 2 ATP -> 2 diphosphate + cyclic di-3',5'-adenylate [Streptococcus pneumoniae serotype 2 D39, Streptococcus pneumoniae serotype 2 D39 NCTC 7466]
Metals and ions: Mg2+ (required) [Streptococcus pneumoniae serotype 2 D39]
Inhibitors (-): competence-stimulating peptide (CSP, reduces the growth of the wild-type strain by 9% and the growth of the cdaA* V76G mutant strain by 94% compared to without CSP) [Streptococcus pneumoniae serotype 2 D39]
Function: malfunction (a strain that possesses a V76G variation in CdaA produced less c-di-AMP and is highly susceptible to competence-stimulating peptide (CSP). Deletion of cabP and trkH restores the growth of these bacteria in medium with CSP. Peptide and amino acid transport systems are detrimental in c-di-AMP-deficient strains) [Streptococcus pneumoniae serotype 2 D39]; physiological function (Streptococcus pneumoniae encodes an essential diadenylate cyclase, CdaA, c-di-AMP is produced by diadenylate cyclase, CdaA, and cleaved by phosphodiesterases Pde1 and Pde2. c-di-AMP binds a transporter of K+ (Trk) family protein, CabP, which subsequently halts K+ uptake via the transporter TrkH. The c-di-AMP-binding protein, CabP, is a mediator of potassium uptake and c-di-AMP homeostasis. c-di-AMP homeostasis must be maintained for competence program integrity. A DELTApde1 DELTApde2 strain exhibits reduced transformation efficiency compared to wild-type bacteria, which is c-di-AMP dependent. Transformation efficiency was also directly related to the [K+] in the medium, suggesting a link between c-di-AMP function and the pneumococcal competence state. Role for c-di-AMP in the competence program of Streptococcus pneumoniae. c-di-AMP affects the pneumococcal transcriptome, and c-di-AMP affects transformation, responsiveness to CSP, and growth under stress conditions, detailed overview. c-di-AMP influences the competence program of Streptococcus pneumoniae partly through modulating K+ uptake. c-di-AMP signaling can mediate pneumococcal survival under several environmental conditions, including differential pH and glycine concentrations) [Streptococcus pneumoniae serotype 2 D39]
Variants: V76G (by introducing a V76G mutation in CdaA, a cdaA* strain is constructed, which produces lower levels of c-di-AMP, phenotype, overview. Inability of the cdaA* strain to grow in medium with CSP, which is restored by deletions of the genes needed for K+ uptake in Streptococcus pneumoniae. The cdaA* strain prefers media at pH 6.5-7.0 and shows growth arrest at pH 8.0, which is the best growth pH for the wild-type strain. competence-stimulating peptide (CSP) is detrimental to low-c-di-AMP-producing bacteria through K+ uptake by CabP and TrkH) [Streptococcus pneumoniae serotype 2 D39]
Names used: CdaA [Streptococcus pneumoniae serotype 2 D39]; dacA [Streptococcus pneumoniae serotype 2 D39]

Heidemann, J.L.; Neumann, P.; Dickmanns, A.; Ficner, R. Crystal structures of the c-di-AMP-synthesizing enzyme CdaA (2019), J. Biol. Chem., 294, 10463-10470 .
Organisms: Listeria monocytogenes EGD, Listeria monocytogenes EGD ATCC BAA-679
Protein: dacA (Q8Y5E4) [Listeria monocytogenes EGD, Listeria monocytogenes EGD ATCC BAA-679]
Natural substrates and products: 2 ATP -> 2 diphosphate + cyclic di-3',5'-adenylate [Listeria monocytogenes EGD, Listeria monocytogenes EGD ATCC BAA-679]
Metals and ions: Co2+ (activates slightly, can only partly substitute for Mn2+. Co2+ is coordinated by the phosphate moiety and the carboxylate group of Glu224 as well as the carboxylate group of Asp171 and the imidazole ring nitrogen of His170 of the symmetry-related subunit) [Listeria monocytogenes EGD]; Mn2+ (activates, required for catalysis) [Listeria monocytogenes EGD]
Function: evolution (cyclic di-AMP (c-di-AMP) is the only second messenger known to be essential for bacterial growth. It is mainly found in Gram-positive bacteria, including pathogenic bacteria like Listeria monocytogenes. CdaA is the sole diadenylate cyclase in Listeria monocytogenes) [Listeria monocytogenes EGD]; malfunction (the essential role of Tyr187 is confirmed by mutation to Ala, leading to drastic loss of enzymatic activity) [Listeria monocytogenes EGD]; flexibility of tyrosine 187 side chain involved in locking the adenine ring after ATP binding, residue Y187 is essential for enzyme activity. Structure analysis of the active site of dimeric CdaA with bound c-di-AMP, overview. In the monomeric CdaA-AMP complex, the tyrosine is rotated inward at the active site and stacks on the adenine in an almost coplanar orientation. In contrast, in the dimeric c-di-AMP complex, the tyrosine side chain is flipped outward, as the Thr202 side chain of the other subunit packs against the adenine ring [Listeria monocytogenes EGD]
Variants: generation of the DELTA300cdaA allele, which lacks the transmembrane domain [Listeria monocytogenes EGD]; Y187A (site-directed mutagenesis, the mutation to Ala leads to drastic loss of enzymatic activity) [Listeria monocytogenes EGD]
Subunits: homodimer (the CdaA-CdaA dimer interface buries about 605 A2 of the accessible surface area (7.3%) and is stabilized by six hydrogen bonds and two salt bridges. Additional interactions between the monomers are mediated by the ligand bound to the active site) [Listeria monocytogenes EGD]
pH optimum: 7.5 (assay at) [Listeria monocytogenes EGD]
Temperature optimum: 37 °C (assay at) [Listeria monocytogenes EGD]
Crystal structure: purified recombinant truncated wild-type and mutant enzymes CdaA in the apo state, in the post-catalytic state with bound c-di-AMP and catalytic Co2+ ions, as well as in a complex with AMP, X-ray diffraction structure determination and analysis at 2.0-2.8 A resolution [Listeria monocytogenes EGD]
Cloning: gene dacA, recombinant expression of N-terminally GST-tagged truncated enzymes DELTA300cdaA and DELTA300cdaA-Y187A, which lacks the transmembrane domain, in Escherichia coli strain BL21(DE3) [Listeria monocytogenes EGD]
Purification: recombinant GST-tagged truncated enzymes DELTA300cdaA and DELTA300cdaA-Y187A from Escherichia coli strain BL21(DE3) by glutathione affinity chromatography, dialysis, tag cleavage, and another step of glutathione chromatography [Listeria monocytogenes EGD]
Application: drug development (the single enzyme is an attractive target for the development of antibiotic compounds) [Listeria monocytogenes EGD]
Names used: c-di-AMP-synthesizing enzyme [Listeria monocytogenes EGD]; CdaA [Listeria monocytogenes EGD]

Braun, F.; Thomalla, L.; van der Does, C.; Quax, T.E.F.; Allers, T.; Kaever, V.; Albers, S.V. Cyclic nucleotides in archaea cyclic di-AMP in the archaeon Haloferax volcanii and its putative role (2019), MicrobiologyOpen, 8, e00829 .
Organisms: Haloferax volcanii, Haloferax volcanii ATCC 29605, Haloferax volcanii DS2, Haloferax volcanii DSM 3757, Haloferax volcanii JCM 8879, Haloferax volcanii NBRC 14742, Haloferax volcanii NCIMB 2012, Haloferax volcanii VKM B-1768
Protein: dacZ (D4GZM5) (Halobacterium volcanii) [Haloferax volcanii, Haloferax volcanii ATCC 29605, Haloferax volcanii DS2, Haloferax volcanii DSM 3757, Haloferax volcanii JCM 8879, Haloferax volcanii NBRC 14742, Haloferax volcanii NCIMB 2012, Haloferax volcanii VKM B-1768]
Natural substrates and products: 2 ATP -> 2 diphosphate + cyclic di-3',5'-adenylate [Haloferax volcanii, Haloferax volcanii NCIMB 2012, Haloferax volcanii JCM 8879, Haloferax volcanii DS2, Haloferax volcanii DSM 3757, Haloferax volcanii ATCC 29605, Haloferax volcanii NBRC 14742, Haloferax volcanii VKM B-1768]
Substrates and products: thin layer chromatography product determination. The DAC activity is specific for ATP as substrate and manganese (II) ions as cofactor [Haloferax volcanii, Haloferax volcanii NCIMB 2012, Haloferax volcanii JCM 8879, Haloferax volcanii DS2, Haloferax volcanii DSM 3757, Haloferax volcanii ATCC 29605, Haloferax volcanii NBRC 14742, Haloferax volcanii VKM B-1768]
Metals and ions: Mn2+ (required, specific for) [Haloferax volcanii]
Function: evolution (enzyme DacZ belongs to the proposed DacZ subfamily, sequence and structure comparisons with other DACs. The adenylate cyclase domains of proteins of the DacZ and DacY/CdaZ classes are found in a similar branch of the tree, which is distinct from other bacterial and archaeal classes, and this branch also contains several bacterial proteins. Homologues are identified in most euryarchaeal species, but no DACs are identified in crenarchaeota) [Haloferax volcanii]; malfunction (a strain with decreased c-di-AMP levels exhibits an increased cell area in hypo-salt medium, implying impaired osmoregulation. Homologous overexpression of DacZ leads to cell death. Changed intracellular c-di-AMP levels causes increased cell volume in medium with low sodium chloride concentration) [Haloferax volcanii]; physiological function (the DAC encoding gene (dacZ) is essential, but homologous overexpression of DacZ leads to cell death, suggesting the need for tight regulation of c-di-AMP levels. A central target of c-di-AMP signaling in bacteria is cellular osmohomeostasis and a comparable function in euryarchaeon Haloferax volcanii is suggested. Osmoregulation is likely to be a common function of c-di-AMP in bacteria and archaea) [Haloferax volcanii]
Source tissue: gene dacZ is constantly expressed at different growth phases in rich and selective media [Haloferax volcanii]
Variants: transformation and construction of deletion mutants in Haloferax volcanii strain H26 based on selection with uracil, gene dacZ knockout and overexpression. Because neither gene deletion nor overexpression of dacZ had been possible, a promotor exchange approach is used to examine the effects of altered intracellular c-di-AMP levels. Two mutant strains are created where the native promotor of dacZ is replaced with the tryptophan-inducible promotor (p.tnaA) of the tryptophanase gene tnaA (HVO_0789) or, respectively, with a genetically engineered version of p.tnaA with about 50% reduced activity (with regard to p.tnaA) (p.tnaM3). In comparison to the wild type, the p.tnaA-dacZ strain exhibits in general slightly elevated OD600 values in this condition The p.tnaM3-induced mutant has a different phenotype as it exhibits a prolonged lag phase followed by an extended exponential phase that peaked at an increased maximal OD. Changed intracellular c-di-AMP levels causes increased cell volume in medium with low sodium chloride concentration, phenotypes, overview. When the expression of DacZ is reduced, it leads in turn to decreased c-di-AMP concentrations within the two mutant strains which leads to ta hypo-salt phenotype [Haloferax volcanii]
pH optimum: 7.5 (assay at) [Haloferax volcanii]
Temperature optimum: 37 °C (assay at) [Haloferax volcanii]
Cloning: gene dacZ, DNA and amino acid sequence determination and analysis, phylogenetic tree, the Haloferax volcanii genome encodes one diadenylate cyclase (DAC). The dacZ gene is constantly expressed at different growth phases in rich and selective media. Recombinant overexpression of gene dacZ in HAloferax volcanii strain H26, A double auxotrophic background strain H98 (DELTApyrE2 DELTAhdrB) is also transformed with the dacZ-complementing plasmid [p-dacZ+ hdrB+] and subsequently subjected to identical unselective growth conditions. In these control experiments, several colonies auxotrophic for thymidine and hypoxanthine can be detected. Recombinant expression of His10-tagged DacZ in Escherichia coli strain Rosetta [Haloferax volcanii]
Purification: recombinant His10-tagged DacZ from Escherichia coli strain Rosetta by nickel affinity chromatography and dialysis [Haloferax volcanii]
Names used: Dac [Haloferax volcanii]; dacZ [Haloferax volcanii]